Text mining of the figure suggests these Homo sapiens genes: NPS, IGF1R, IGF1, CTSK

Caption: The schematic diagram for anatase and rutile TiO2 NPs damage bone structure in young rats via the IGF-1/OPG/RANKL/CTSK pathway. Data from these studies. ,
Paper: Anatase and Rutile TiO2 Nanoparticles Lead Effective Bone Damage in Young Rat Model via the IGF-1 Signaling Pathway. Wenshu Cheng, et al. Int J Nanomedicine. 2021;16:7233-7247. PMC8558833, F9
Pathway figure: Anatase and Rutile TiO2 Nanoparticles Lead Effective Bone Damage in Young Rat Model via the IGF-1 Signaling Pathway
